Pathway figure: NFKB signaling pathways
Paper: NF-κB and cancer: a paradigm of Yin-Yang. Gutian Xiao, et al. Am J Cancer Res. 2011;1(2):192-221. PMC3180046, F2
Possible Homo sapiens genes, matched automatically to the figure's text: BCR, LTBR, CD40, TRAF3, IRAK1, IRAK4, TRAF2, TRAF6, BCL10, CYLD, TAB2, TAB1, RELB, RELA, PDLIM2

Caption: NF-κB signaling pathways. Although the canonical and non-canonical signaling pathways primarily activate the RelA/p50 and RelB/p52 dimers, respectively, all NF-κB members can be activated by either pathway or both. In fact, the RelA/p50 dimers may be sequestered in the cytoplasm by p100 and can be activated through p100 processing. On the other hand, NF-κB dimers containing p52 may be sequestered in the cytoplasm by IκBα and can be activated through IκBα degradation. Furthermore, activation of the canonical NF-κB signaling pathway can be induced through inducible degradation of IκBβ, IκBε and p105, a process similar to the inducible IκBα degradation, although their degradation dynamics can be different.
